Pathway figure: Model visualizing how the four practice-level mechanisms impacted the UTI care pathway in general practices
Paper: Practice-level mechanisms contributing to successful implementation of a UTI antibiotic stewardship intervention: a qualitative study in Dutch general practices. Lisa Powaga, et al. BMC Prim Care. 2026;27(NA). PMC13181932, F1

Caption: Model visualizing how the four practice-level mechanisms impacted the UTI care pathway in general practices. Blue: Making work instructions visually available for healthcare professionals. Purple: Scheduling a dedicated moment for interprofessional discussions about suspected UTI’s. In some general practices, often a meeting moment is held between the GP and GP assistant after urine diagnostics is performed, or when the GP assistant is not sure what decision should be made next. However, this moment can happen throughout the day and in between other tasks. Therefore we placed ‘’scheduled’’ between brackets, because it does not necessarily take place at a scheduled moment during the day. Orange: structured steps and nudging, and motivating through a team champion. * Urine forms (work instruction) were used to systematically identify and document patients symptoms. ** Pocket cards and posters with the decision-tool (work instruction) served as visual reminders of the recommended actions to take
